# hsa-miR-490-5p

Organism: Homo sapiens
Source: miRTarBase
Content: experimentally tested microRNA to target interactions; genes are those of the organism named

Repressed targets with strong evidence (6):
- BMPR2 (bone morphogenetic protein receptor type 2): Luciferase reporter assay; PMID 25543998
- HNRNPA1 (heterogeneous nuclear ribonucleoprotein A1): Luciferase reporter assay, qRT-PCR, Western blot; PMID 26825578
- FOS (Fos proto-oncogene, AP-1 transcription factor subunit): Flow, Luciferase reporter assay, Western blot; qRT-PCR, Western blot; PMID 24220339, 26170849
- PIK3CA (phosphatidylinositol-4,5-bisphosphate 3-kinase catalytic subunit alpha): Luciferase reporter assay, qRT-PCR (site CAUAGGAAUUGCACAAUCCAUGA, CAUAGGAAUUGCACAAUGGAUCA); PMID 26559013
- PITPNM1 (phosphatidylinositol transfer protein membrane associated 1): Luciferase reporter assay, Western blotting, Microarray; PMID 33240879
- MYEOV (myeloma overexpressed): Luciferase reporter assay, Western blotting, qRT-PCR (site GGGAAGCGUGUUGCAAUCCAUGA); PMID 31894478

Weak evidence from HITS-CLIP, PMID 19536157 (6):
CX3CL1, FGD4, GCH1, PSORS1C2, RBM18, ZNF28

Weak evidence from HITS-CLIP, PMID 23313552 (1):
- INTS7 (integrator complex subunit 7)

Weak evidence from HITS-CLIP, PMID 24906430 (1):
FAM241A

Weak evidence from PAR-CLIP, PMID 20371350 (6):
- FAM114A1 (family with sequence similarity 114 member A1)
- CEBPG (CCAAT enhancer binding protein gamma)
- ZNF763 (zinc finger protein 763)
- POGK (pogo transposable element derived with KRAB domain)
- MYLK (myosin light chain kinase)
- SLC28A1 (solute carrier family 28 member 1)

Weak evidence from PAR-CLIP, PMID 21572407 (3):
- APP (amyloid beta precursor protein)
- ARPP19 (cAMP regulated phosphoprotein 19)
- EPHA4 (EPH receptor A4)

Weak evidence from PAR-CLIP, PMID 22012620 (7):
- FRK (fyn related Src family tyrosine kinase)
- GPR137C (G protein-coupled receptor 137C)
- HTR7 (5-hydroxytryptamine receptor 7)
- SOD2 (superoxide dismutase 2)
- SULT1B1 (sulfotransferase family 1B member 1)
- TAOK1 (TAO kinase 1)
- ZNF695 (zinc finger protein 695)

Weak evidence from PAR-CLIP, PMID 22100165 (2):
- MYPN (myopalladin)
- CNNM2 (cyclin and CBS domain divalent metal cation transport mediator 2)

Weak evidence from PAR-CLIP, PMID 23446348 (2):
- TMEM167A (transmembrane protein 167A)
- SLC2A3 (solute carrier family 2 member 3)

Weak evidence from PAR-CLIP, PMID 23592263 (3):
- BCL9L (BCL9 like)
- CALM3 (calmodulin 3)
- RNF168 (ring finger protein 168)

Weak evidence from PAR-CLIP, PMID 24398324 (2):
GIGYF1 RAB11FIP4

Weak evidence from PAR-CLIP, PMID 26701625 (3):
- E2F3 (E2F transcription factor 3)
- EEIG1 (estrogen-induced osteoclastogenesis regulator 1)
- HMGA2 (high mobility group AT-hook 2)

Weak evidence from PAR-CLIP, PMID 27292025 (1):
- YWHAZ (tyrosine 3-monooxygenase/tryptophan 5-monooxygenase activation protein zeta)
